Helicobacter pylori and gastric cancer: a lysosomal protease perspective
Helicobacter pylori and gastric cancer: a lysosomal protease perspective. Surinder M. Soond, et al. Gastric Cancer. 2022;25(2):306-324. PMC8882093, F2

The localized inflammatory response upon the infection of gastric epithelial cells by H. pylori (HP). Gastric epithelial responses to HP infection through the actions of CagA and VacA result in activation of cell survival through Mcl-1 protein induction and autophagy regulation. IL1β and IL-8 expression (red arrows) is also upregulated which induce the influx of inflammatory cells. Persistent inflammation upregulates the expression of a number of cytokines and chemokines (pale green box), which can contribute to epithelial gastric cancer cells differentiating to mesenchymal cells. Such signaling cues can also enhance the expression and secretion of cathepsin proteases (yellow box and arrows), which can act on modifying the extracellular matrix (ECM, black box), along with cathepsins derived from tumor-associated fibroblasts (TAFs), -macrophages (TAMs) and tumor-infiltrating neutrophils (TINs). As contributing mechanisms to gastric cancer progression, cathepsins can also target the cleavage of cell–cell junctions (black tabs), the expression of which can also be negatively modulated upon the activation of signal transduction pathway intermediates by CagA and VacA (blue box)

Automatic matches of the figure's words to Homo sapiens gene names (unchecked): HP, MCL1, SRC, CXCL12, CXCL14, CXCL16, CCL3, CCL5, CCL2, CCL4
